# (Gal)1 (Glc)2
KEGG glycan G08352

## Properties
Mass: 504.4
Composition: (Gal)1 (Glc)2

## Cross-references
CCSD
GlyTouCan: G45392YH
JCGGDB: JCGG-STR013926
